A pathway in Homo sapiens.

Steps of the pathway (the order is not curated; it follows the arrows of the diagram):
1. NRF2 (NFE2L2):KEAP1 complex is converted to NRF2 (NFE2L2) {P, P at Ser40}:KEAP1 complex (catalysed by (ERK (EPHB2), JNK (MAPK8), P38 (AIMP2), PKC (PRKCA)))
2. NRF2 (NFE2L2) {P, P at Ser40}:KEAP1 complex is converted to KEAP1
3. NRF2 (NFE2L2) {P, P at Ser40}:KEAP1 complex + (Curcumin, Caffeic acid phenethyl ester, Sulforaphane) leads to NRF2 (NFE2L2) {P, P at Ser40}
4. NRF2 (NFE2L2) {P, P at Ser40} leads to NRF2 (NFE2L2) {P, P at Ser40} (stimulated by 6-HITC; dashed line)
5. PI3K (PIK3CA) leads to C/EBP-beta (CEBPB)
6. C/EBP-beta (CEBPB) leads to C/EBP-beta (CEBPB) (dashed line)
7. (C/EBP-beta (CEBPB), MAF, NRF2 (NFE2L2) {P, P at Ser40}) -> Phase II enzymes (GCLC, HO-1 (HMOX1), SLC7A11, NQO1, GSTA2, GCLM) (transcription/translation)

Gene products (15): EPHB2, CEBPB, MAF, PIK3CA, GCLC, MAPK8, AIMP2, NFE2L2, PRKCA, KEAP1, HMOX1, SLC7A11, NQO1, GSTA2, GCLM

Small molecules: Curcumin (HMDB0002269), Caffeic acid phenethyl ester (CHEBI:8062), Sulforaphane (HMDB0005792), 6-HITC (Chemspider 7991398)

Pathway name: Transcriptional activation by NRF2 in response to phytochemicals
Homo sapiens pathway, WikiPathways WP3
Classified as: oxidative stress response pathway; nuclear factor, erythroid 2 like 2 signaling pathway

Based on Surh, 2003, figure 4.

NRF2 is a transcription factor that regulates expression of many detoxification or antioxidant enzymes. The Kelch-like-ECH-associated protein 1 (KEAP1) is a cytoplasmic repressor of NRF2 that inhibits its ability to translocate to the nucleus. These two proteins interact with each other through the double glycine-rich domains of KEAP1 and a hydrophilic region in the NEH2 domain of NRF2. KEAP1 contains many cysteine residues. Phase II enzyme inducers and/or prooxidants can cause oxidation or covalent modification (R) of these cysteine residues. As a result, NRF2 is released from KEAP1. In addition, phosphorylation of NRF2 at serine (S) and threonine (T) residues by kinases such as phosphatidylinositol 3-kinase (PI3K), protein kinase C (PKC), c-Jun NH2-terminal kinase (JNK) and extracellular-signal-regulated kinase (ERK) is assumed to facilitate the dissociation of NRF2 from KEAP1 and subsequent translocation to the nucleus. p38 can both stimulate and inhibit the NRF2 nuclear translocation. In the nucleus, NRF2 associates with small MAF (the term is derived from musculoaponeurotic-fibrosarcoma virus), forming a heterodimer that binds to the antioxidant-responsive element (ARE) to stimulate gene expression. NRF2/MAF target genes encode phase II detoxification or antioxidant enzymes such as glutathione S-transferase alpha2 (GSTA2), NAD(P)H:quinone oxidoreductase (NQO1), gamma-glutamate cysteine ligase (gamma -GCLC and gamma -GCLM) and heme oxygenase-1 (HO-1). PI3K also phosphorylates the CCAAT/enhancer binding protein-beta (C/EBPbeta), inducing its translocation to the nucleus and binding to the CCAAT sequence of C/EBP-beta response element within the xenobiotic response element (XRE), in conjunction with NRF2 binding to ARE. Transfection of human neuroblastoma cells with PI3K activates ARE, which is attenuated by a pharmacological inhibitor of PI3K or dominant-negative NRF2. Curcumin and caffeic acid phenethyl ester (CAPE) disrupt the NRF2–KEAP1 complex, leading to increased NRF2 binding to ARE. Sulphoraphane directly interacts with KEAP1 by covalent binding to its thiol groups. 6-(Methylsulfinyl)hexyl isothiocyanate (6-HITC) — a sulphoraphane analogue from Japanese horseradish wasabi — stimulates nuclear translocation of NRF2, which subsequently activates ARE. Protein phosphorylation sites were added based on information from PhosphoSitePlus (R), www.phosphosite.org.

Diagram labels: Nucleus
Notes on components:
- 6-HITC: Full name: 6-(Methylsulfinyl)hexylisothiocyanate, or Japanese horseradish wasabi
References:
- Surh YJ (2003) Cancer chemoprevention with dietary phytochemicals. Nat Rev Cancer. PMID 14570043
- Hornbeck PV et al. (2015) PhosphoSitePlus, 2014: mutations, PTMs and recalibrations. Nucleic Acids Res. PMID 25514926
- Niture SK et al. (2014) Regulation of Nrf2-an update. Free Radic Biol Med. PMID 23434765